Reaction catalysed:
- 3-oxopropanoate + NADP(+) + CoA = acetyl-CoA + CO2 + NADPH
- 3-oxopropanoate + NAD(+) + CoA = acetyl-CoA + CO2 + NADH
Rhea reactions: 3-oxopropanoate + NADP(+) + CoA = acetyl-CoA + CO2 + NADPH (RHEA:22988); 3-oxopropanoate + NAD(+) + CoA = acetyl-CoA + CO2 + NADH (RHEA:22992)

This is EC 1.2.1.18, malonate-semialdehyde dehydrogenase (acetylating).
Class: Oxidoreductases (EC 1.-.-.-) > Acting on the aldehyde or oxo group of donors (EC 1.2.-.-) > With NAD(+) or NADP(+) as acceptor (EC 1.2.1.-)
